Caption: Integration of photosynthetic light reactions and C metabolism. The light reactions include the reaction center/electron transport components PSI and PSII (green), cytochrome b6f (b6f) (orange), and ATP synthase (blue), with CBBC (cycle, Upper Right) and starch biosynthesis (pathway, Upper Left) using the products of these reactions. Metabolites: G3P, glyceraldehyde 3-phosphate; F6P, fructose 6-phosphate; G6P, glucose 6-phosphate; G1P, glucose 1-phosphate. C metabolism-related enzymes are highlighted in gold filled rectangles (Rubisco, ribulose bisphosphate carboxylase oxygenase; PGM, phosphoglucomutase; SS, starch synthase). Other enzymes/electron transfer components are PC, plastocyanin (gray-filled circle, involved in transferring electrons from cytochrome b6f to PSI); PTOX and FLV (blue-filled ovals; involved in reducing O2); NDA2, NADPH oxidoreductase (gray-filled rectangle; moves electrons into the PQ pool); FDX, ferredoxin; TRX, thioredoxin; FNR, flavin:NADPH reductase (gray-filled circles; moves electrons out of the electron transport chain).
Paper: Alternative outlets for sustaining photosynthetic electron transport during dark-to-light transitions. Shai Saroussi, et al. Proc Natl Acad Sci U S A. 2019 Jun 4;116(23):11518-11527. PMC6561286, Fig. 1
Pathway figure: Integration of photosynthetic light reactions and C metabolism
